amigo1 (ZFIN:ZDB-GENE-060503-114)
GO-CAM causal activity model. Organism: Danio rerio.

Annotated activities:
- amigo1 acts causally upstream of or within brain development [PMID 21527633]